MNXR176539: RXN-12969.c

Reaction: H(+) + dihomo gamma linolenoyl-2-enoyl [acp] + H2O = 3-hydroxy-dihomo gamma linolenoyl [acp]
Mass and charge balanced.
Compounds:
- H(+) (MNXM1; mnx:PROTON), H, charge 1, SMILES [H+]
- dihomo gamma linolenoyl-2-enoyl [acp] (MNXM511433; metacycM:dihomogammalinolenoyl-2-enoyl-acp), C34H55N3O9PS*2, charge -1, SMILES [*]N[C@@H](COP(=O)([O-])OCC(C)(C)[C@@H](O)C(=O)NCCC(=O)NCCSC(=O)/C=C/CCCC/C=C\C/C=C\C/C=C\CCCCC)C([*])=O
- H2O (WATER; mnx:WATER), H2O, charge 0, SMILES [H]O[H]
- 3-hydroxy-dihomo gamma linolenoyl [acp] (MNXM484249; seedM:cpd22063), C34H58N3O10PS*2, charge 0, SMILES [*][NH2+][C@@H](COP(=O)([O-])OCC(C)(C)[C@@H](O)C(=O)NCCC(=O)NCCSC(=O)C[C@H](O)CCCC/C=C\C/C=C\C/C=C\CCCCC)C([*])=O
EC numbers: 4.2.1.-

The same reaction in each source database:
- ModelSEED rxn23281 (RXN-12969.c): 3-hydroxy-dihomo gamma linolenoyl [acp] = H2O + dihomo gamma linolenoyl-2-enoyl [acp]
